LYS2 (SGD:S000000319)
GO-CAM causal activity model. Organism: Saccharomyces cerevisiae S288C.

Annotated activities:
- LYS2 has L-aminoadipate-semialdehyde dehydrogenase [NAD(P)+] activity [mutant phenotype: PMID 4401608]
- LYS2 acts in L-lysine biosynthetic process [mutant phenotype: PMID 4401608]
Other statements:
- L-aminoadipate-semialdehyde dehydrogenase [NAD(P)+] activity
- LYS2 (located in cytoplasm) [author statement without traceable support: PMID 3928261]